Reaction: (3S)-3-hydroxy-3-methylglutaryl-CoA + 5 H(+) = trans-3-Methylglutaconyl-CoA + H2O
Mass and charge balanced.
Compounds:
- (3S)-3-hydroxy-3-methylglutaryl-CoA (MNXM1104235; chebi:43074), C27H39N7O20P3S, charge -5, SMILES CC(C)(COP(=O)([O-])OP(=O)([O-])OC[C@H]1O[C@@H](N2C=NC3=C2N=CN=C3N)[C@H](O)[C@@H]1OP(=O)([O-])[O-])[C@@H](O)C(=O)NCCC(=O)NCCSC(=O)C[C@@](C)(O)CC(=O)[O-]
- H(+) (MNXM1; mnx:PROTON), H, charge 1, SMILES [H+]
- trans-3-Methylglutaconyl-CoA (MNXM1364679; sabiorkM:2711), C27H42N7O19P3S, charge 0, SMILES C/C(=C\C(=O)O)CC(=O)SCCN=C(O)CCN=C(O)[C@H](O)C(C)(C)COP(=O)(O)OP(=O)(O)OC[C@H]1O[C@@H](N2C=NC3=C(N)N=CN=C32)[C@H](O)[C@@H]1OP(=O)(O)O
- H2O (WATER; mnx:WATER), H2O, charge 0, SMILES [H]O[H]

The same reaction in each source database:
- SABIO-RK: 3-Hydroxy-3-methylglutaryl-CoA = H2O + trans-3-Methylglutaconyl-CoA

Names: methylglutaconyl-CoA hydratase
EC numbers: 4.2.1.18 (methylglutaconyl-CoA hydratase)
Source identifiers: SABIO-RK 2095
MetaNetX MNXR198835
